EC 4.6.1.2: guanylate cyclase

Other names: guanyl cyclase; guanylyl cyclase
Class: Lyases (EC 4.-.-.-) > Phosphorus-oxygen lyases (EC 4.6.-.-) > Phosphorus-oxygen lyases (EC 4.6.1.-)
Reaction catalysed:
- GTP = 3',5'-cyclic GMP + diphosphate
Rhea reactions: GTP = 3',5'-cyclic GMP + diphosphate (RHEA:13665)
Comments:
- Also acts on ITP and dGTP.
Cofactors recorded on its proteins: Mg(2+) (15), heme (13), Mn(2+) (12), heme b (5)
Pathways recorded on its proteins:
- Nucleotide metabolism (1)

Swiss-Prot proteins (94 in 20 organisms):
- Anguilla japonica (Japanese eel): npr2 (P55202)
- Arabidopsis thaliana (Mouse-ear cress): GC1 (Q8L870), PSKR1 (Q9ZVR7)
- Arbacia punctulata (Punctuate sea urchin): P11528
- Bos taurus (Bovine): NPR2 (P46197), GUCY1A1 (P19687), GUCY1B1 (P16068), GUCY2D (P55203), GUCY2F (O02740)
- Caenorhabditis briggsae: gcy-19 (A8XQC7), gcy-4 (A8WPG9)
- Caenorhabditis elegans: daf-11 (Q8I4N4), odr-1 (B1Q257), gcy-11 (Q18331), gcy-12 (Q19187), gcy-13 (Q19768), gcy-14 (Q23310), gcy-15 (P91550), gcy-17 (X5M8U1), gcy-18 (G5EFQ0), gcy-19 (O16544), gcy-1 (Q09435), gcy-20 (O62179), gcy-21 (O16715), gcy-22 (Q9XTY1), gcy-23 (G5EEE9), gcy-25 (A0A078BQP2), gcy-27 (Q9XU42), gcy-28 (Q86GV3), gcy-29 (O62026), gcy-31 (Q86C56), gcy-32 (Q6DNF7), gcy-33 (P90895), gcy-34 (P92006), gcy-35 (O02298), gcy-36 (Q6DNF4), gcy-37 (Q6DNF3), gcy-3 (Q10028), gcy-4 (Q23681), gcy-5 (Q23682), gcy-6 (N1NVB7), gcy-7 (H2L002), gcy-8 (Q9GYQ4), gcy-9 (E7EAU8)
- Canis lupus familiaris (Dog) (Canis familiaris): GUCY1A1 (Q4ZHS0), GUCY1B1 (Q4ZHR9), GUCY2D (O19179)
- Cavia porcellus (Guinea pig): GUCY2C (P70106)
- Dictyostelium discoideum (Social amoeba): gca (Q553Y7)
- Drosophila melanogaster (Fruit fly): Gyc76C (Q7JQ32), Gyc32E (Q07553), Gyc88E (Q8INF0), Gyc89Da (Q9VEU6), Gyc89Db (Q9VEU5), Gycalpha99B (Q07093)
- Homo sapiens (Human): NPR1 (P16066), NPR2 (P20594), GUCY1A1 (Q02108), GUCY1A2 (P33402), GUCY1B1 (Q02153), GUCY1B2 (O75343), GUCY2C (P25092), GUCY2D (Q02846), GUCY2F (P51841)
- Micromonospora echinofusca: pycC (A0A1C5G2V9)
- Mus musculus (Mouse): Npr1 (P18293), Npr2 (Q6VVW5), Gucy1a1 (Q9ERL9), Gucy1a2 (F8VQK3), Gucy1b1 (O54865), Gucy1b2 (Q8BXH3), Gucy2c (Q3UWA6), Gucy2d (A0A0U1RPR8), Gucy2e (P52785), Gucy2f (Q5SDA5), Gucy2g (Q6TL19)
- Plasmodium berghei (strain Anka): GCbeta (A0A509APX1)
- Plasmodium falciparum (isolate 3D7): GCalpha (Q8IHY1), GCbeta (Q8IDA0)
- Propioniciclava tarda: pycC (A0A4V2JTK3)
- Rattus norvegicus (Rat): Npr1 (P18910), Npr2 (P16067), Gucy1a1 (P19686), Gucy1a2 (Q9WVI4), Gucy1b1 (P20595), Gucy1b2 (P22717), Gucy2c (P23897), Gucy2d (P51839), Gucy2e (P51840), Gucy2f (P51842), Gucy2g (P55205)
- Strongylocentrotus purpuratus (Purple sea urchin): P16065
- Sus scrofa (Pig): GUCY2C (P55204)
- Toxoplasma gondii (strain ATCC 50853 / GT1): GC (S7VVK4)
